Curated chemical-gene interactions, Comparative Toxicogenomics Database
Organism: Homo sapiens

The compound metabolite results in increased activity of protein:
- CYP1A2 (PMID 26032510)

The compound affects the localization of protein:
- MAP1LC3B (PMID 22173198)

The compound results in increased expression of protein modified form:
- MAP1LC3B (PMID 22173198)

The compound results in decreased expression of protein:
- SQSTM1 (PMID 22173198)

Interactions in context:
- the compound binds to and results in increased activity of AHR protein (PMID 28186253)
- the compound analog inhibits the reaction [3-(2-hydroxy-4-(1,1-dimethylheptyl)phenyl)-4-(3-hydroxypropyl)cyclohexanol binds to CNR2 protein] (PMID 21880487)

Effects on cell and tissue processes:
- the compound metabolite results in increased NAD(P)H oxidase H2O2-forming activity, in Hep G2 Cells (PMID 26032510)
- the compound metabolite results in increased superoxide anion generation, in Hep G2 Cells (PMID 26032510)

Compound: dibenzofuran (MeSH C023614)
